CHONDROITIN-4-SULFATE (cpd22521) in ModelSEED biochemistry

formula C54H78N3O50R3S2, charge -4; SMILES *[NH2+][C@@H](CO[C@@H]1OC[C@@H](O[C@@H]2O[C@H](CO)[C@H](O)[C@H](O[C@@H]3O[C@H](CO)[C@H](O)[C@H](O[C@@H]4O[C@H](C(=O)[O-])[C@@H](O[C@@H]5O[C@H](CO)[C@H](OS(=O)(=O)[O-])[C@H](O[C@@H]6O[C@H](C(=O)[O-])[C@@H](O[C@@H]7O[C@H](CO)[C@H](OS(=O)(=O)[O-])[C@H](OC8O[C@H](C(=O)[O-])[C@@H](O*)[C@H](O)[C@H]8O)[C@H]7NC(C)=O)[C@H](O)[C@H]6O)[C@H]5NC(C)=O)[C@H](O)[C@H]4O)[C@H]3O)[C@H]2O)[C@H](O)[C@H]1O)C(*)=O

Synonyms: [chondroitin]-N-acetyl-galactosamine 4'-sulfate; a [chondroitin-sulfate] containing 4-O-sulfo-N-acetylgalactosamine

MetaCyc CHONDROITIN-4-SULFATE

Formed in:
- 3-phosphoadenylylsulfate + Chondroitin-N-acetyl-galactosamines <=> Adenosine 3-5-bisphosphate + H+ + CHONDROITIN-4-SULFATE (rxn19304, EC 2.8.2.5)
- 3-phosphoadenylylsulfate + chondroitin-[core protein] <=> Adenosine 3-5-bisphosphate + H+ + CHONDROITIN-4-SULFATE (rxn60708)
Consumed in:
- H2O + CHONDROITIN-4-SULFATE <=> Sulfate + H+ + Chondroitin-N-acetyl-galactosamines (rxn17879, EC 3.1.6.12)
- 3-phosphoadenylylsulfate + CHONDROITIN-4-SULFATE <=> Adenosine 3-5-bisphosphate + H+ + CHONDROITIN-46-DISULFATE (rxn24530, EC 2.8.2.33)